Poxvirus-OPG179 inhibition of host NF-kappa-B via BTRC (Human-Poxvirus)
GO-CAM causal activity model. Organism: Homo sapiens, Vaccinia virus WR.

Activities in causal order:
1. protein sequestering activity, enabled by VACWR175 [direct assay: PMID 30819886]
   input: BTRC [PMID 30819886]
   occurs in: host cell cytoplasm [PMID 30819886]
   part of: symbiont-mediated suppression of host NF-kappaB cascade [PMID 30819886]
   directly negatively regulates (-) step 2 (BTRC ubiquitin-like ligase-substrate adaptor activity) [direct assay: PMID 30819886]

2. ubiquitin-like ligase-substrate adaptor activity, enabled by BTRC [direct assay: PMID 10066435]
   input: NFKBIA [PMID 10066435]
   occurs in: cytoplasm [PMID 10066435]
   part of: non-canonical NF-kappaB signal transduction [PMID 10066435]
   directly negatively regulates (-) step 3 (NFKBIA protein sequestering activity) [direct assay: PMID 10066435]

3. protein sequestering activity, enabled by NFKBIA [direct assay: PMID 1493333]
   input: RELA [PMID 1493333]
   occurs in: cytoplasm [PMID 3140380]
   part of: non-canonical NF-kappaB signal transduction [PMID 25038658]
   directly negatively regulates (-) step 4 (RELA DNA-binding transcription factor activity) [direct assay: PMID 1493333]

4. DNA-binding transcription factor activity, enabled by RELA [direct assay: PMID 12048232]
   occurs in: chromatin [PMID 21343296]
   part of: non-canonical NF-kappaB signal transduction [PMID 12048232]

Gene products: BTRC, NFKBIA, RELA, VACWR175